# myotubularin-related protein 5/13
KEGG ortholog K18061
Symbol: SBF1_2, MTMR5_13

Diseases:
  Charcot-Marie-Tooth disease (H00264)

Functional classification:
  KEGG Orthology (KO) > Brite Hierarchies > Protein families: metabolism > Protein phosphatases and associated proteins
  Protein phosphatases and associated proteins > Protein tyrosine phosphatases (PTPs) > Class I PTPs (Dual specificity phosphatases) > Myotubularins

Genes in model organisms:
  Homo sapiens (human): SBF1, SBF2
  Mus musculus (house mouse): Sbf2, Sbf1
  Drosophila melanogaster (fruit fly): Sbf
  Caenorhabditis elegans (nematode): mtm-5
  Rattus norvegicus (rat): Sbf1, Sbf2
  Danio rerio (zebrafish): sbf2, sbf1

Cross-references:
  GO: 0005085

References:
  Cui X et al. Association of SET domain and myotubularin-related proteins modulates growth control. Nat Genet 18:331-7 (1998) PMID:9537414
  Yoshimura S et al. Family-wide characterization of the DENN domain Rab GDP-GTP exchange factors. J Cell Biol 191:367-81 (2010) doi:10.1083/jcb.201008051
